Pathway figure: Effects of statin on NLRP3 inflammasome and TLRs pathways
Paper: Anti-inflammatory Action of Statins in Cardiovascular Disease: the Role of Inflammasome and Toll-Like Receptor Pathways. Khadijeh Koushki, et al. Clin Rev Allergy Immunol. 2021;60(2):175-199. PMC7985098, F4
Possible Homo sapiens genes, matched automatically to the figure's text: CCS, MYD88, NLRP3

Caption: The effects of statin on NLRP3 inflammasome and TLRs pathways. It appears that the effects of statins on NLRP3 complex are related to chemistry and pharmacokinetics features. Lipophilic statins have more pleiotropic effects on NLRP3 complex compare than hydrophilic statins. In the other hand, statins with inhibition of the mevalonate pathway, the protein prenylation or lipidation, and decreases cholesterol production caused reduce TLR agonists and suppressing TLR4/MyD88/NF-ĸB pathway. Also, statins inhibit NF-ĸB through reduce MAPKs phosphorylation and stabilized IKB-α as an NF-ĸB inhibitor. Statins inhibit expression of LOX-1 receptor; therefore, they could inhibit the inflammation of NLRP3 through LOX-1/NF-ĸB pathway. The diabetes basic risk, metabolic syndrome, genetic, and lifestyle could promote NLRP3 inflammasome in presence statins. The statin could decrease the expression of TLRs 2 and 4, so suppressed NF-ĸB activity. At the genetic and molecular level, the TLR4 D299G polymorphism contributes in less susceptibility to cardiovascular disorders and increase response to statin therapy; also, statin therapy has a positive effect on miRNAs levels which affected on TLRs and negatively regulated TLR4 (abbreviations: LDL: low-density lipoprotein. OXLDL: oxidized LDL. NLRP3: Is a NLRs. CCs: cholesterol crystals. NF-ĸB: nuclear factor kappa-light-chain-enhancer of activated B cells. Asc: apoptosis-associated speck-like protein containing a CARD. MAPKs: mitogen-activated protein kinase. TNF-α: tumor necrosis factor-α. IL: interleukin. Lox-1: lectin-type oxidized LDL receptor-1. MyD-88: myeloid differentiation primary response-88)
